Published model iTL885: genome-scale metabolic model of an organism that the file does not name

The model has 1240 reactions, 870 metabolites and 885 genes. Metabolites by compartment: cytoplasm 552, extracellular 170, mitochondria 148.
The model file names no subsystems; reactions are grouped by the subsystem or pathway that their identifiers have in BiGG, VMH, KEGG or MetaCyc, so a group may be only a fragment of its pathway.

Subsystems (reactions, genes):
- Reactions with no subsystem: 822, 659
- Transport: 260, 228
- Exchange and demand reactions: 158, 0